Relations of Homo sapiens CNTN1 in Comparative Toxicogenomics Database, through Pathway Commons
Pathway Commons computed the links between genes from records about chemicals. Many just mean that two genes share a chemical or a treatment in the cited papers.

CNTN1 has its expression controlled by BDNF [PMID 33713149]; CEBPA [PMID 32623605]; GDNF [PMID 33713149]; NOG [PMID 27188386]; TGFB3 [PMID 33713149].
CNTN1 is affected by 17beta-estradiol [PMID 20660070]; 2-(2-amino-3-methoxyphenyl)chromen-4-one [PMID 19027725]; 2-palmitoylglycerol [PMID 37199045]; 3',5'-cyclic AMP [PMID 33713149]; 4,4'-sulfonyldiphenol [PMID 31601247]; 4-(N-nitrosomethylamino)-1-(3-pyridyl)butan-1-one [PMID 19027725]; Aflatoxin B2 alpha [PMID 30157460]; Arsenic Trioxide [PMID 26705709]; CGP 52608 [PMID 28238834]; L-ascorbic acid [PMID 33713149]; Lactic Acid [PMID 30851411]; Mecamylamine [PMID 12588870, 16949557]; N(alpha)-methyl-L-tryptophan [PMID 31054353]; Nicotine [PMID 12588870, 16949557]; O-methyleugenol [PMID 32234424]; Resveratrol [PMID 23557933]; aflatoxin B1 [PMID 30157460]; all-trans-retinoic acid [PMID 21934132, 23724009]; antimycin A [PMID 33512557]; aristolochic acid A [PMID 33212167]; arsenite(3-) [PMID 23974009]; asbestos [PMID 22076105]; atrazine [PMID 22378314]; belinostat [PMID 26272509, 27188386]; benzo[a]pyrene [PMID 27901495, 30157460].
CNTN1 is affected by benzo[e]pyrene [PMID 30157460]; cisplatin [PMID 27392435]; deguelin [PMID 33512557]; diethyl maleate [PMID 33545341]; dorsomorphin [PMID 27188386]; entinostat [PMID 26272509, 27188386]; fenpyroximate [PMID 33512557]; ivermectin [PMID 32959892]; lead(0) [PMID 28903495]; methapyrilene [PMID 30157460]; nickel atom [PMID 24768652, 25583101]; panobinostat [PMID 26272509, 27188386]; progesterone [PMID 20660070]; rotenone [PMID 33512557]; silicon dioxide [PMID 25895662]; sodium arsenite [PMID 28595984, 34032870]; sunitinib [PMID 31533062]; tebufenpyrad [PMID 33512557]; temozolomide [PMID 31758290]; trichostatin A [PMID 24935251]; triclosan [PMID 30510588]; tubocurarine [PMID 12588870, 16949557]; valproic acid [PMID 23179753, 24383497, 24935251, 25979313, 26272509, 27188386 and 2 more].
CNTN1 is in a complex with RORA.